CD53: pathway-derived functional interactions
Reactome functional interaction network. Organism: Homo sapiens.

CD53 is acted on by [expression control] ETS1, SPI1, STAT1, TFAP2A.